ACSS1, acyl-CoA synthetase short-chain family member 1 (Macaca mulatta)
============================================================

Lipid-related gene in the LIPID MAPS Proteome Database (LMP013726). Gene ID 705060.

Alternate names: acyl-CoA synthetase short-chain family member 1;
Map Location: chromosome:10